Relations of Homo sapiens SNORD7 in Comparative Toxicogenomics Database, through Pathway Commons

SNORD7 is affected by Arsenic [PMID 25304211]; versicolorin A [PMID 32106047].